Reaction: NADH (MNXM10) + CO2 (MNXM13) + zymosterone (MNXM733491) = NAD(+) (MNXM8) + Zymosterol intermediate 1 (MNXM91328)
Not balanced or not checked.
Compounds:
- NADH (MNXM10; chebi:57945), C21H27N7O14P2, charge -2, SMILES NC(=O)C1=CN([C@@H]2O[C@H](COP(=O)([O-])OP(=O)([O-])OC[C@H]3O[C@@H](N4C=NC5=C4N=CN=C5N)[C@H](O)[C@@H]3O)[C@@H](O)[C@H]2O)C=CC1
- CO2 (MNXM13; chebi:16526), CO2, charge 0, SMILES O=C=O
- zymosterone (MNXM733491; chebi:52386), C27H42O, charge 0, SMILES CC(C)=CCC[C@@H](C)[C@H]1CC[C@H]2C3=C(CC[C@]12C)[C@@]1(C)CCC(=O)C[C@@H]1CC3
- NAD(+) (MNXM8; chebi:57540), C21H26N7O14P2, charge -1, SMILES NC(=O)C1=CC=C[N+]([C@@H]2O[C@H](COP(=O)([O-])OP(=O)([O-])OC[C@H]3O[C@@H](N4C=NC5=C4N=CN=C5N)[C@H](O)[C@@H]3O)[C@@H](O)[C@H]2O)=C1
- Zymosterol intermediate 1 (MNXM91328; biggM:zym_int1)

The same reaction in each source database:
- BiGG: CO2 CO2 + H+ + Nicotinamide adenine dinucleotide - reduced + Zymosterol intermediate 2 C27H42O = Nicotinamide adenine dinucleotide + Zymosterol intermediate 1 C28H44O3

Names: C 3 sterol dehydrogenase zymosterol; steroid Delta-isomerase
EC numbers: 5.3.3.1 (steroid Delta-isomerase)
Source identifiers: BiGG C3STDH2
MetaNetX MNXR153125
